UMP biosynthesis via salvage pathway in Streptococcus pneumoniae serotype 19F (strain G54)

Class: Pyrimidine metabolism

Sub-pathway: UMP from uridine
Step 1 of 1: Uridine kinase, gene udk (SPG_1102), UniProt B5E4U6, EC 2.7.1.48
  uridine + ATP = UMP + ADP + H(+) [RHEA:16825]
  cytidine + ATP = CMP + ADP + H(+) [RHEA:24674]
  Location: Cytoplasm
  Evidence for the pathway: by sequence model
